Succinate dehydrogenase complex, subunit D (gene SDHD, UniProt B9W0B4, BMDBP00009)

Organism: Bos taurus
Type: enzyme
General function: Involved in heme binding
Specific function: Membrane-anchoring subunit of succinate dehydrogenase (SDH) that is involved in complex II of the mitochondrial electron transport chain and is responsible for transferring electrons from succinate to ubiquinone (coenzyme Q).

Associated metabolites
Heme